Phospholipid degradation
Organism: Homo sapiens
Source: UniProt keyword, keyword

Members (5):
1. NAPEPLD, PLA2G4A, PLA2G4F, PLA2G5, PLA2G7